Glyoxalase metabolism

Organism: Babesia bovis T2Bo
Source: Library of Apicomplexan Metabolic Pathways (LAMP)

The pathway map below for Babesia is same as the glyoxalase metabolism pathway of Plasmodium falciparum and Toxoplasma gondii. In P. falciparum, D-lactate is produced in addition to L-lactate. The stereo-specificity of lactate dehydrogenase suggests the possibility of D-lactate being produced from methylglyoxal. In glycolysis, one of the intermediates is glycerone phosphate (dihydroxyacetone phosphate). The conversion of it to methylglyoxal, a toxic product can take place either spontaneously or by the action of enzyme methylglyoxal synthase in various organisms. In P. falciparum, there are no genes for methylglyoxal synthase identified and no enzymatic activity was experimentally detected. This suggests that this reaction takes place spontaneously. The genes for glyoxalase-I and glyoxalase-II are present in P. falciparum genome and their activities are also experimentally detected with parasite having 2-3 fold higher specific activities. The presence of different kinetic properties between enzymes from parasite material and from that of erythrocytes was also observed [1]. The ortholog for the enzyme glyoxalase I present in P. falciparum and T. gondii is missing in Theileria and Babesia, although ortholog of glyoxalase II is present. It is yet to be experimentally validated whether this pathway of production of D-lactate from methylglyoxal is present in Theileria and Babesia.

Sources and fates of metabolites:
- substrate Glycerone-P, from Glycolysis
- product D-Lactate, used in Host
- substrate Propane-1,2-diol, from Host
- substrate Glutathione, from Redox metabolism
- product Glutathione, used in Redox metabolism

Enzymes:
- Aldo-keto reductase; EC Number: 1.1.1.21; Gene id: BBOV_III003260
- Aldo-keto reductase; EC Number: 1.1.1.21; Gene id: BBOV_IV000130
- Hydroxyacylglutathione hydrolase (Glyoxalase II); EC Number: 3.1.2.6; Gene id: BBOV_IV004560
- Lactoylglutathione lyase (Glyoxalase I); EC Number: 4.4.1.5; Gene id: Missing in annotation
